A mathematical model (Homo sapiens)

Compartments: cell (size 1) GO:0005623

Species
- sumrc1: initial 1; UniProt Q15198 PDGFRL; UniProt Q9NRA1 PDGFC; UniProt Q9GZP0 PDGFD; UniProt P01127 PDGFB; UniProt P04085 PDGFA
- r: UniProt Q15198 PDGFRL
- c1: UniProt Q9GZP0 PDGFD; UniProt Q15198 PDGFRL; UniProt Q9NRA1 PDGFC; UniProt P01127 PDGFB; UniProt P04085 PDGFA
- c2: initial 0; UniProt Q15198 PDGFRL
- ePI3K: UniProt O00750 PIK3C2B
- m3PI: initial 0; GO:0005811
- eGEF: UniProt P70392 Rasgrf2
- mRas: initial 0; UniProt O14807 MRAS
- x1: initial 0; UniProt P04049 RAF1
- x2: initial 0; UniProt Q13153 PAK1
- y: initial 1; UniProt P36507 MAP2K2
- yp: initial 0; UniProt P36507 MAP2K2
- ypp: initial 0; UniProt P36507 MAP2K2
- z: initial 1; UniProt P27361 MAPK3
- zp: initial 0; UniProt P27361 MAPK3
- zpp: initial 0; UniProt P27361 MAPK3
- fGEF: initial 1; UniProt P70392 Rasgrf2
- w: initial 0; GO:0016563
- eph: initial 1; GO:0016791

Reactions
1. sumrc1ODE: (nothing) => sumrc1
   modifiers: c2, c1
   rate = kt * (1 - sumrc1) + 2 * (kminusx * c2 - kxR0 * c1^2)
2. c2ODE: (nothing) => c2
   modifier: c1 (raises the rate)
   rate = kxR0 * c1^2 - (kminusx + ke) * c2
3. m3PIODE: (nothing) => m3PI
   modifier: ePI3K
   rate = k3PI * (ePI3K - m3PI)
4. mRasODE: (nothing) => mRas
   modifier: eGEF
   rate = kRas * ((1 + Gamma) * eGEF - (1 + Gamma * eGEF) * mRas)
5. x1ODE: (nothing) => x1
   modifiers: mRas, y, yp
   rate = kdx1 * (mRas - x1 / (1 + y / KMx11 + yp / KMx12))
6. x2ODE: (nothing) => x2
   modifiers: m3PI, y, yp (raises the rate)
   rate = kdx2 * ((1 + Kx2) * m3PI / (1 + Kx2 * m3PI) - x2 / (1 + y / KMx21 + yp / KMx22))
7. yODE: (nothing) => y
   modifiers: yp, ypp, x1, x2
   rate = VmaxOVERKMyph1 * yp / (1 + yp / KMyph1 + ypp / KMyph2) - VmaxOVERKMx11 * x1 * y / (1 + y / KMx11 + yp / KMx12) - VmaxOVERKMx21 * x2 * y / (1 + y / KMx21 + yp / KMx22)
8. yppODE: (nothing) => ypp
   modifiers: x1, yp, y, x2, z, zp
   rate = VmaxOVERKMx12 * x1 * yp / (1 + y / KMx11 + yp / KMx12) + VmaxOVERKMx22 * x2 * yp / (1 + y / KMx21 + yp / KMx22) - VmaxOVERKMyph2 * ypp / ((1 + z / KMy1 + zp / KMy2) * (1 + yp / KMyph1) + ypp / KMyph2)
9. zODE: (nothing) => z
   modifiers: eph, zp, zpp, ypp
   rate = VmaxOVERKMzph1 * eph * zp / (1 + zp / KMzph1 + zpp / KMzph2) - VmaxOVERKMy1 * ypp * z / (1 + z / KMy1 + zp / KMy2)
10. zppODE: (nothing) => zpp
   modifiers: ypp, zp (raises the rate), z, eph
   rate = VmaxOVERKMy2 * ypp * zp / (1 + z / KMy1 + zp / KMy2) - VmaxOVERKMzph2 * eph * zpp / (1 + zp / KMzph1 + zpp / KMzph2)
11. fGEFODE: (nothing) => fGEF
   modifier: zpp
   rate = kFBf * ((1 - fGEF) / Kf - zpp^n / (Zf^n + zpp^n) * fGEF)
12. wODE: (nothing) => w
   modifier: zpp
   rate = kdw * (zpp - w)
13. ephODE: (nothing) => eph
   modifier: w (raises the rate)
   rate = kFBph * (w^p / (Wph^p + w^p) - (eph - 1) / Kph)

Rules and equations
- r = KDL * sumrc1 / (KDL + L)
- c1 = L * sumrc1 / (KDL + L)
- ePI3K = (1 + kappaPI3K + 2 * alphaPI3K * c2 - ((1 + kappaPI3K + 2 * alphaPI3K * c2)^2 - 8 * alphaPI3K * c2)^0.5) / 2
- eGEF = (KGR * c2 + KGP * m3PI) / (1 + KGR * c2 + KGP * m3PI) * fGEF
- yp = 1 - y - ypp
- zp = 1 - z - zpp

Parameters
L = 1; KDL = 1.5; kxR0 = 0.3; kminusx = 0.007; ke = 0.2; kt = 0.005; alphaPI3K = 80; kappaPI3K = 0.3; k3PI = 1; KGR = 495; KGP = 5.09; kRas = 1
Gamma = 0.1; kdx1 = 0.745; kdx2 = 2.85; Kx2 = 6.77; VmaxOVERKMx11 = 1.18; KMx11 = 30.3; VmaxOVERKMx21 = 0.405; KMx21 = 13.7; VmaxOVERKMyph1 = 1.65; KMyph1 = 23; VmaxOVERKMx12 = 3.45; KMx12 = 18.6
VmaxOVERKMx22 = 1.09; KMx22 = 9.59; VmaxOVERKMyph2 = 4.2; KMyph2 = 7.99; VmaxOVERKMy1 = 6.57; KMy1 = 9.91; VmaxOVERKMzph1 = 0.167; KMzph1 = 8.27; VmaxOVERKMy2 = 31.9; KMy2 = 8.81; VmaxOVERKMzph2 = 0.228; KMzph2 = 31.5
kFBf = 0.976; Zf = 0.272; n = 1.03; Kf = 3.76; kdw = 0.0333; kFBph = 2.34; Wph = 0.385; p = 1.98; Kph = 4.64

This is Wang2009 - PI3K Ras Crosstalk (BioModels BIOMD0000000288).

Organism: Homo sapiens
Publication: PMID 19225459
Annotated as: GO:0014065, GO:0070371, GO:0048008, KEGG ko04010, KEGG ko04012

This model is from the article:
PI3K-dependent cross-talk interactions converge with Ras as quantifiable inputs integrated by Erk.
Wang CC, Cirit M, Haugh JM Mol. Syst. Biol. 2009;5:246. 19225459 ,
Abstract:
Although it is appreciated that canonical signal-transduction pathways represent dominant modes of regulation embedded in larger interaction networks, relatively little has been done to quantify pathway cross-talk in such networks. Through quantitative measurements that systematically canvas an array of stimulation and molecular perturbation conditions, together with computational modeling and analysis, we have elucidated cross-talk mechanisms in the platelet-derived growth factor (PDGF) receptor signaling network, in which phosphoinositide 3-kinase (PI3K) and Ras/extracellular signal-regulated kinase (Erk) pathways are prominently activated. We show that, while PI3K signaling is insulated from cross-talk, PI3K enhances Erk activation at points both upstream and downstream of Ras. The magnitudes of these effects depend strongly on the stimulation conditions, subject to saturation effects in the respective pathways and negative feedback loops. Motivated by those dynamics, a kinetic model of the network was formulated and used to precisely quantify the relative contributions of PI3K-dependent and -independent modes of Ras/Erk activation.
This model is parameterized with the median of the estimated parameters given in the supplementary material of the original publication's (doi: 10.1038/msb.2009.4 ) supplement on pages 8 and 9.